A KEGG ortholog group

Name of this ortholog: mediator of RNA polymerase II transcription subunit 22, fungi type
KEGG ortholog K15140
Symbol: SRB6, MED22

## Genes in model organisms
  Saccharomyces cerevisiae (budding yeast): SRB6
